Glucokinase (Putative glucokinase-2, EMI2, UniProt Q04409)

Organism: Saccharomyces cerevisiae S288C
EC: 2.7.1.2

Reactions catalysed:
Adenosine triphosphate + α-D-Glucose => Adenosine diphosphate + Glucose 6-phosphate

Function:
Putative glucokinase involved in phosphorylation of aldohexoses and glucose uptake (By similarity). Involved in sporulation. Required for the full activation of the early meiotic inducer IME1.